# LRP1-PPARG complex

Organism: Homo sapiens
Source: CORUM
Cell line: HEK293 cells
Purification: coimmunoprecipitation; gst pull down
Reference: PMID 28393867

Overexpression of LRP1beta (85kDa) significantly increased PPARG transcriptional activity. Formation of the LRP1-PPARG complex is increased mildly upon treatment with the PPARG agonist pioglitazone.

Subunits (2):
- LRP1 (LDL receptor related protein 1): Prolow-density lipoprotein receptor-related protein 1
- PPARG (peroxisome proliferator activated receptor gamma): Peroxisome proliferator-activated receptor gamma

Functions: nucleus; cellular response to hormone stimulus; positive regulation of DNA-templated transcription
Drugs: Using luciferase reporter gene experiments in HEK293 cells, it was shown that pioglitazone increases the activity of the LRP1-PPARG complex (PMID: 28393867). Using luciferase reporter gene experiments in PPARG siRNA cells and LRP1 knock-out mice, it was shown that PPARG agonists rosiglitazone and troglitazone also increase the activity of the LRP1-PPARG complex.
